CREB1 phosphorylation through NMDA receptor-mediated activation of RAS signaling

Organism: Homo sapiens
Source: Reactome R-HSA-442742; GO: chemical synaptic transmission (GO:0007268)

Ca2+ influx through the NMDA receptor activates RAS guanyl nucleotide exchange factor RasGRF, which promotes formation of active RAS:GTP complexes (Anborgh et al. 1999, Krapivinsky et al. 2003). CaMKII, also activated by NMDA receptor-mediated Ca2+ influx, can contribute to activation of RAS/RAF/MAPK signaling by phosphorylation of RAF1 (Salzano et al. 2012). ERKs (MAPK1 and MAPK3), activated downstream of RAS signaling, phosphorylate ribosomal protein S6 kinases (RSKs), initiating activation of RSKs (reviewed by Anjum and Blenis 2012). Activated RSKs phosphorylate the transcription factor CREB1 at serine residue S133, thus stimulating CREB1-mediated transcription (De Cesare et al. 1998, Harum et al. 2001, Schinelli et al. 2001, Song et al. 2003).
Evidence (PubMed): 12819448

Parent pathway: Post NMDA receptor activation events
Contains the pathways:
- Ras activation upon Ca2+ influx through NMDA receptor
- RSK activation

Steps:

Step 1. Phosphorylation of CREB1 by ribosomal protein S6 kinases (RSKs)
Reaction: ATP + CREB1 -> ADP + p-S133-CREB1
Location: nucleoplasm
Catalyst: p-S221,T359,S363,S380,T573,T732-RSK, protein serine/threonine kinase activity (EC 2.7.11.-)
CREB1 is phosphorylated at serine residue S133 by any of the three isoforms of ribosomal S6 kinase (RSK): RPS6KA1 (RSK1) (Song et al. 2003), RPS6KA2 (RSK3) (Schinelli et al. 2001), RPS6KA3 (RSK2) (De Cesare et al. 1998, Harum et al. 2001), and probably by RPS6KA6 (RSK4).
Where:
  p-S133-CREB1: with O-phospho-L-serine at 133
  p-S221,T359,S363,S380,T573,T732-RSK = any of p-S221,T359,S363,S380,T573,S732-RPS6KA1, p-S218,T356,S360,S377,T570,T730-RPS6KA2, p-S227,T365,S369,S386,T577,T737-RPS6KA3, p-S232,T368,S372,S389,T581,S742-RPS6KA6
  p-S221,T359,S363,S380,T573,S732-RPS6KA1: with O-phospho-L-serine at 221, O-phospho-L-threonine at 359, O-phospho-L-serine at 363, O-phospho-L-serine at 380, O-phospho-L-threonine at 573, O-phospho-L-serine at 732
  p-S218,T356,S360,S377,T570,T730-RPS6KA2: with O-phospho-L-serine at 218, O-phospho-L-threonine at 356, O-phospho-L-serine at 360, O-phospho-L-serine at 377, O-phospho-L-threonine at 570, O-phospho-L-threonine at 730
  p-S227,T365,S369,S386,T577,T737-RPS6KA3: with O-phospho-L-serine at 227, O-phospho-L-threonine at 365, O-phospho-L-serine at 369, O-phospho-L-serine at 386, O-phospho-L-threonine at 577, O-phospho-L-threonine at 737
  p-S232,T368,S372,S389,T581,S742-RPS6KA6: with O-phospho-L-serine at 232, O-phospho-L-threonine at 368, O-phospho-L-serine at 372, O-phospho-L-serine at 389, O-phospho-L-threonine at 581, O-phospho-L-serine at 742
Evidence (PubMed): 11160957, 12842905, 11698596, 9770464
Follows, from another pathway: PDPK1 phosphorylates RSKs (in RSK activation)
Leads on, in another pathway, to: p-S133 CREB1, MEF2D and SRF bind the ARC gene (in NGF-stimulated transcription); Dimerization of p-S133-CREB1 (in NGF-stimulated transcription)

Genes (sub-pathways included) (28): ACTN2, CALM1, CAMK2A, CAMK2B, CAMK2D, CAMK2G, CREB1, DLG1, DLG2, DLG3, DLG4, GRIN1, GRIN2B, GRIN2D, HRAS, KRAS, LRRC7, MAPK1, MAPK3, NEFL, NRAS, PDPK1, RASGRF1, RASGRF2, RPS6KA1, RPS6KA2, RPS6KA3, RPS6KA6